# PerR regulon

Organism: Staphylococcus epidermidis ATCC 12228
Source: RegPrecise 3
Regulator type: Transcription factor
Regulation mode: repressor
Size: 11 genes in 6 operons
Method: comparative genomics reconstruction; positions are relative to the first gene's start codon

Regulated operons:
- ahpC-ahpF. Site: TTAGAATTATTATAA at -75 (score 5.8). Genes: ahpC (SE2357): alkyl hydroperoxide reductase subunit C; ahpF (SE2358): alkyl hydroperoxide reductase subunit F.
- ftnA. Sites: TTAGAATAATTATTA at -126 (score 5.6); TTAGAATAATTATTA at -84 (score 5.6). Genes: ftnA (SE1578): ferritin.
- dps. Site: TTAGAATTATTATAA at -58 (score 5.8). Genes: dps (SE1738): metalloregulation DNA-binding stress protein.
- fur. Site: TTAAAATGATTATAA at -40 (score 5.5). Genes: fur (SE1182): iron uptake regulatory protein Fur.
- perR. Site: TAATAATAATTATTA at -36 (score 5.6). Genes: perR (SE1545): peroxide-responsive repressor PerR.
- sufC-sufD-sufS-nifU-sufB. Site: TTAAAATTATTATAA at -55 (score 5.7). Genes: sufC (SE0606): ABC transporter (ATP-binding protein); sufD (SE0607): conserved hypothetical protein; sufS (SE0608): aminotransferase NifS-like protein; nifU (SE0609): nitrogen fixation protein NifU; sufB (SE0610): conserved hypothetical protein.

Biological process: Oxidative stress response
Effector: Hydrogen peroxide; Manganese ion, (Mn2+); Iron ion, (Fe2+)
Regulator family: FUR
Regulator locus tag: SE1545
Regulog: PerR - Staphylococcaceae
